Pathway figure: PI3K-PTEN-mTOR pathway
Paper: The determinants of head and neck cancer: Unmasking the PI3K pathway mutations. Fernanda S. Giudice, et al. J Carcinog Mutagen. ;Suppl 5:003. PMC4130654, F1
Text mining of the figure suggests these Homo sapiens genes: PTEN, PDK1, PDK2, TSC1, TSC2, RHEB, DEPTOR, RAC1, RHO, SGK1

Caption: The PI3K-PTEN-mTOR pathway. Activation of PI3K pathway via exogenous stimuli, endogenous signals and/or mutations promotes cancer formation, progression and resistance to therapy. The major signal modulators are PI3K in green and PTEN in red. The PI3Ks are shown as a simplified heterodimeric complex that combines the PI3K regulatory and catalytic subunits discussed in this review. As seen in the schematic representation, activated upstream cellular receptors (i.e. RTKs, GFRs, GPCRs) lead to activation of PI3Ks, which phosphorylate the membrane phospholipid substrate (i.e PIP2 into PIP3). PTEN is a phosphatase that opposes PI3K action; therefore, mutation or ablation of PTEN leads to PI3K/mTOR pathway over activation. Next, AKT is translocated to the cell membrane and is phosphorylated by PDK1 and PDK2. Once AKT is activated, it inhibits TSC1/TSC2 complex, which leads to RHEB inhibition. mTOR complexes (mTORC1 and mTORC2) collect the signals. mTORC1 activates downstream molecules. As a result, mTORC1 controls major processes, including cell cycle progression, growth, protein synthesis, lipid synthesis, and autophagy. mTORC2 functions are less understood, yet it is known to regulated, cell shape, cytoskeleton organization, cell survival, and cell metabolism. Therefore, PI3K/PTEN/mTOR pathway can control essential cancer cell processes, such as growth, invasion, metastases, and response to therapy. Black circles identify proteins that were found mutated in HNSCC. RTK: receptors of tyrosine kinase; GFR: growth factors receptors; PI3K: phosphatidylinositol 3-kinase; PIP2: Phosphatidylinositol 4,5-bisphosphateor PtdIns(4,5)P2; PIP3: Phosphatidylinositol (3,4,5)-trisphosphate or PtdIns(3,4,5)P3; PTEN: Phosphatase and tensin homolog; MAPK: Mitogen-activated protein kinases; FOXO: forkhead box O; GSK3: glycogen-synthase-kinase-3; PKC: protein kinase C; Rac1: ras-related C3 botulinum toxin substrate 1; SGK1: serum/glucocorticoid regulated kinase 1; S6K: ribosomal protein S6 kinase; TSC1/2: tuberous sclerosis 1/2; 4E-BP1: eukaryotic initiation factor 4E-binding protein 1; eEF-4E: Eukaryotic translation initiation factor 4E; Rheb: Ras homolog enriched in brain; mTORC1/2: rapamycin-sensitive mTOR complex 1 and 2.
